Pathway: (R)-pantothenate biosynthesis
Organism: Prochlorococcus marinus (strain NATL1A)

Class: Cofactor biosynthesis

Sub-pathway: (R)-pantoate from 3-methyl-2-oxobutanoate
Step 1 of 2: 3-methyl-2-oxobutanoate hydroxymethyltransferase, gene panB (NATL1_17301), UniProt A2C476, EC 2.1.2.11
  (6R)-5,10-methylene-5,6,7,8-tetrahydrofolate + 3-methyl-2-oxobutanoate + H2O = 2-dehydropantoate + (6S)-5,6,7,8-tetrahydrofolate [RHEA:11824]
  Cofactors: Mg(2+)
  Location: Cytoplasm
  Function: Catalyzes the reversible reaction in which hydroxymethyl group from 5,10-methylenetetrahydrofolate is transferred onto alpha-ketoisovalerate to form ketopantoate.
  Evidence for the pathway: by sequence model

Sub-pathway: (R)-pantothenate from (R)-pantoate and beta-alanine
Step 1 of 1: Bifunctional pantoate ligase/cytidylate kinase, gene panC/cmk (NATL1_20401), UniProt A2C536, EC 6.3.2.1, 2.7.4.25
  (R)-pantoate + beta-alanine + ATP = (R)-pantothenate + AMP + diphosphate + H(+) [RHEA:10912]
  CMP + ATP = CDP + ADP [RHEA:11600]
  dCMP + ATP = dCDP + ADP [RHEA:25094]
  Location: Cytoplasm
  Function: Catalyzes the condensation of pantoate with beta-alanine in an ATP-dependent reaction via a pantoyl-adenylate intermediate.
  Function: Catalyzes the transfer of a phosphate group from ATP to either CMP or dCMP to form CDP or dCDP and ADP, respectively.
  Evidence for the pathway: by sequence model
